Recql5: innate immunity interactions
Curated in InnateDB. Organism: Mus musculus.

- Complex of 291 interactors (physical association; G3bp1 rna, Mug1 rna, Sepsecs rna, Kif24 rna, Rtn3 rna, Tmem210 rna, Bpifb5 rna, Bcas1 rna, Mamld1 rna, 4933411K16Rik rna, Mfge8 rna, Tead3 rna, Cope rna, P4htm rna, Dnttip1 rna, Rab11fip2 rna, Dnajc10 rna, Src rna, Fbxo28 rna, Fstl4 rna, Mrpl15 rna, Zc3h10 rna, Mob3b rna, Mt4 rna, Bdkrb1 rna, Hmox1 rna, 6030452D12Rik rna, Ubr3 rna, Ikbke rna, Ctnna1 rna, Dcaf7 rna, Kndc1 rna, Camk1g rna, Dcaf5 rna, Hira rna, Ranbp2 rna, Kpnb1 rna, Mink1 rna, BC025446 rna, 1700019G17Rik rna, Ddx17 rna, Taar9 rna, Pgf rna, Mapk8ip2 rna, Rps2 rna, Slc25a4 rna, Chid1 rna, Slc25a1 rna, Pycrl rna, Tmprss3 rna, Gm6460 rna, Draxin rna, Tnxb rna, Fus rna, Rangap1 rna, Stk17b rna, Gtpbp6 rna, Fgfr4 rna, Miox rna, 2310061C15Rik rna, Tnrc6c rna, Nlrc5 rna, Epn1 rna, Dlst rna, Neu1 rna, Asb13 rna, Rere rna, Luc7l2 rna, Srsf1 rna, Ccnc rna, Ebf4 rna, Chd4 rna, Mknk2 rna, Hadh rna, Scarf2 rna, 2310036O22Rik rna, Acsf2 rna, Cxcr4 rna, Ddi2 rna, Mtch2 rna, Zfp692 rna, Ifngr2 rna, March6 rna, Rundc3a rna, Snhg3 rna, Kpna2 rna, Sox15 rna, BC005537 rna, Hdac10 rna, Pcsk7 rna, Npm3 rna, Pfkl rna, Gabarap rna, Serpina10 rna, Ddx51 rna, Sdk2 rna, Csnk1g2 rna, Pi4ka rna, Rnf115 rna, Sumo3 rna, Gnpat rna, Masp2 rna, Tbrg4 rna, Vamp2 rna, Sdf2l1 rna, Alg9 rna, Cth rna, Parvg rna, Tssk5 rna, Sh3rf1 rna, Zranb2 rna, Sec24c rna, Recql5 rna, Psmd6 rna, Parl rna, Rsl24d1 rna, Rnf5 rna, Mdn1 rna, Rab4b rna, Rexo1 rna, Thumpd3 rna, Atp13a2 rna, Pou2af1 rna, Timm23 rna, Chd3 rna, Tmbim6 rna, Ifrd2 rna, Srsf5 rna, Gnas rna, Smg5 rna, Hnrnpab rna, Mal rna, Pex19 rna, Srpr rna, Rnf4 rna, Olfr1163 rna, Traf2 rna, Bap1 rna, Aspa rna, Shisa5 rna, Acaca rna, Ddx50 rna, Olfr684 rna, Rbx1 rna, Coq6 rna, Dtnb rna, Eif4g1 rna, Morc2a rna, Opn5 rna, Anapc2 rna, Lrrc33 rna, Rabggtb rna, Pdia6 rna, Tcf3 rna, Glt8d1 rna, Wdr61 rna, Inhbb rna, Adnp2 rna, Ilf3 rna, Ubp1 rna, Ranbp3 rna, R3hdm1 rna, Mcm7 rna, Xrn2 rna, Hiat1 rna, Mcm4 rna, Pa2g4 rna, P2rx4 rna, Dand5 rna, Slc29a1 rna, Elovl1 rna, Ccna2 rna, Rbm38 rna, Dtymk rna, Appbp2 rna, ORF61 rna, Mef2d rna, Mkrn1 rna, Tkt rna, Ddx49 rna, Dgkz rna, Amy1 rna, Nat10 rna, Ankzf1 rna, Cabin1 rna, Ptp4a2 rna, Lactb2 rna, Pml rna, Imp3 rna, Polr2d rna, Bst2 rna, Emd rna, 2010204K13Rik rna, D4Wsu53e rna, Lrrc71 rna, Rcl1 rna, Arhgap23 rna, Ahcy rna, Bhlhe40 rna, Cyb5r1 rna, Bag3 rna, Ivns1abp rna, Lphn1 rna, Ak2 rna, Spcs3 rna, Tug1 rna, Nedd8 rna, B4galt1 rna, Pitpnm2 rna, 2410001C21Rik rna, Actc1 rna, Rasal1 rna, Rnf123 rna, TDPOZ1 rna, 1300001I01Rik rna, Xrcc6bp1 rna, Rer1 rna, Cyb5b rna, Pcnp rna, Stmn1 rna, Nup62 rna, Gna11 rna, Ncapd2 rna, Dpp7 rna, Vipas39 rna, Arfgap1 rna, Cd72 rna, Mll2 rna, Klhdc2 rna, Mll3 rna, Rmnd1 rna, 2810008D09Rik rna, Wdr77 rna, Slc35c2 rna, Tlk2 rna, Pdcd6 rna, Irf3 rna, Rgl2 rna, Rrnad1 rna, Clk1 rna, BC005624 rna, Zcchc17 rna, Fermt3 rna, Dync1li1 rna, Ing4 rna, Ace rna, Mettl22 rna, Tef rna, Dnaja3 rna, Pafah1b3 rna, Pdcd11 rna, Atp2a1 rna, Sall1 rna, Ctsa rna, Atg4d rna, Rbm6 rna, Slc25a12 rna, Psmb7 rna, Dctn2 rna, Ino80 rna, Chtop rna, Fbxl3 rna, Bmi1 rna, Csnk1d rna, Arl1 rna, Clcn4-2 rna, Tuba3a rna, Oxct1 rna, Trim25 rna, Tbc1d23 rna, Pnp rna, Mbtd1 rna, Trim11 rna, Akt3 rna, Kif1c rna, Prpsap1 rna, Smap2 rna, Larp1 rna, Olfr456 rna, Supt4h1 rna, Spata2 rna, Uhrf1bp1l rna, Sae1 rna). rna immunoprecipitation, B cell, spleen, PMID 23553835
- Irf8 interacts with Recql5 (physical association; Recql5 dna). chromatin immunoprecipitation array, macrophage, ascites, PMID 21731497